Relations of Homo sapiens (1S)-1,25-dihydroxy-24-oxocalciol in Recon X, through Pathway Commons
The pairs below are inferred automatically from reactions and complexes. Any citations are for those, not for the pair itself.

(1S)-1,25-dihydroxy-24-oxocalciol is used to produce (1S)-1,23,25-trihydroxy-24-oxocalciol [PMID 11012668].